EC 2.5.1.6: methionine adenosyltransferase (BRENDA) (part 6 of 6)
Reaction: ATP + L-methionine + H2O = phosphate + diphosphate + S-adenosyl-L-methionine

Huber, T.D.; Clinger, J.A.; Liu, Y.; Xu, W.; Miller, M.D.; Phillips, G.N.; Thorson, J.S. Methionine adenosyltransferase engineering to enable bioorthogonal platforms for AdoMet-utilizing enzymes (2020), ACS Chem. Biol., 15, 695-705 .
Organisms: Homo sapiens
Protein: MAT2A (P31153)
Natural substrates and products: ATP + L-methionine + H2O -> phosphate + diphosphate + S-adenosyl-L-methionine
Substrates and products: ATP + (3S)-3-amino-5-(methylthio)pentan-2-ol + H2O -> phosphate + diphosphate + ?; ATP + S-(-)-methioninol + H2O -> ?
KM: 0.047 mM for L-methionine (pH 8.0, 37°C, mutant enzyme Q113D); 0.078 mM for L-methionine (pH 8.0, 37°C, mutant enzyme K289L); 0.14 mM for L-methionine (pH 8.0, 37°C, wild-type enzyme); 0.39 mM for S-(-)-methioninol (pH 8.0, 37°C, mutant enzyme Q113D); 1 mM for S-(-)-methioninol (pH 8.0, 37°C, mutant enzyme K289L); 2.4 mM for S-(-)-methioninol (pH 8.0, 37°C, wild-type enzyme)
kcat: 0.013 s-1 for L-methionine (pH 8.0, 37°C, mutant enzyme K289L); 0.02 s-1 for L-methionine (pH 8.0, 37°C, mutant enzyme Q113D); 0.055 s-1 for S-(-)-methioninol (pH 8.0, 37°C, mutant enzyme Q113D); 0.068 s-1 for S-(-)-methioninol (pH 8.0, 37°C, mutant enzyme K289L); 0.183 s-1 for S-(-)-methioninol (pH 8.0, 37°C, wild-type enzyme); 0.43 s-1 for L-methionine (pH 8.0, 37°C, wild-type enzyme)
kcat/KM: 0.076 mM-1 s-1 for S-(-)-methioninol (pH 8.0, 37°C, wild-type enzyme); 0.141 mM-1 s-1 for S-(-)-methioninol (pH 8.0, 37°C, mutant enzyme Q113D); 0.167 mM-1 s-1 for L-methionine (pH 8.0, 37°C, mutant enzyme K289L); 0.43 mM-1 s-1 for L-methionine (pH 8.0, 37°C, mutant enzyme Q113D); 0.68 mM-1 s-1 for S-(-)-methioninol (pH 8.0, 37°C, mutant enzyme K289L); 3.07 mM-1 s-1 for L-methionine (pH 8.0, 37°C, wild-type enzyme)
Variants: E70S (the mutant enzyme lacks appreciable activity in the presence of non-native methionine surrogates (3.2% S-(-)-methioninol, 240 min versus 25% L-Met, 20 min)); K289F (the mutant enzyme lacks selectivity (33% (3S)-3-amino-5-(methylthio)pentan-2-ol versus 30% L-Met, 240 min)); K289L (160fold inversion of the enzyme (hMAT2A) selectivity index for a non-native methionine analogue over the native substrate L-methionine. Structure elucidation of K289L reveales the mutant to be folded normally with minor observed repacking within the modified substrate pocket. It is an example of exchanging L-Met terminal carboxylate/amine recognition elements within the hMAT2A active-site to enable non-native bioorthgonal substrate utilization); K289S (mutant displays selectivity toward (3S)-3-amino-5-(methylthio)pentan-2-ol (38%, 240 min) over L-Met (14%, 240 min)); K289T (mutant displays selectivity toward (3S)-3-amino-5-(methylthio)pentan-2-ol (14%, 240 min) over L-Met (2.5%, 240 min)); Q113D (mutant displays selectivity toward (3S)-3-amino-5-(methylthio)pentan-2-ol (39%, 240 min) over L-Met (13%, 240 min))
Names used: methionine adenosyltransferase II-alpha

Sun, M.; Guo, H.; Lu, G.; Gu, J.; Wang, X.; Zhang, X.E.; Deng, J. Lysine acetylation regulates the activity of Escherichia coli S-adenosylmethionine synthase (2016), Acta Biochim. Biophys. Sin. (Shanghai), 48, 723-731 .
Organisms: Escherichia coli
Protein: metK (P0A817) (W3110, a laboratory strain of Escherichia coli K-12)
Natural substrates and products: ATP + L-methionine + H2O -> phosphate + diphosphate + S-adenosyl-L-methionine
Post-translational modification: acylation (12 lysine residues of the protein are acetylated. Acetylation lead to a decrease in its enzymatic activity, which could be reversed by CobB deacetylation. Lysine acetylation regulates the activity of the enzyme)
Names used: adenosylmethionine synthase; MAT

Ohren, J.; Parungao, G.G.; Viola, R.E. Structure of a critical metabolic enzyme S-adenosylmethionine synthetase from Cryptosporidium parvum (2019), Acta Crystallogr. Sect. F, 75, 290-298 .
Organisms: Cryptosporidium parvum, Cryptosporidium parvum Iowa II
Protein: Q5CYE4 [Cryptosporidium parvum, Cryptosporidium parvum Iowa II]
Natural substrates and products: ATP + L-methionine + H2O -> phosphate + diphosphate + S-adenosyl-L-methionine [Cryptosporidium parvum, Cryptosporidium parvum Iowa II]
Function: metabolism (S-adenosyl-L-methionine (AdoMet) is the primary methyl donor in most biological methylation reactions, is produced from ATP and methionine in a multistep reaction catalyzed by AdoMet synthetase. The diversity of group transfer reactions that involve AdoMet places this compound at a key crossroads in amino-acid, nucleic acid and lipid metabolism) [Cryptosporidium parvum]
Crystal structure: hanging-drop vapor diffusion method at 20°C [Cryptosporidium parvum]
Cloning: expression in Escherichia coli [Cryptosporidium parvum]
Application: drug development (the enzyme form has a less extensive subunit interface than some previously determined structures, and contains some key structural differences from the human enzyme in an allosteric site, presenting an opportunity for the design of selective inhibitors against the S-adenosylmethionine synthetase from this organism) [Cryptosporidium parvum]
Names used: AdoMet synthetase [Cryptosporidium parvum]; MetK [Cryptosporidium parvum]; S-adenosylmethionine synthetase [Cryptosporidium parvum]

Zhao, W.; Shi, F.; Hang, B.; Huang, L.; Cai, J.; Xu, Z. The improvement of SAM accumulation by integrating the endogenous methionine adenosyltransferase gene SAM2 in genome of the industrial Saccharomyces cerevisiae strain (2016), Appl. Biochem. Biotechnol., 178, 1263-1272 .
Organisms: Saccharomyces cerevisiae, Saccharomyces cerevisiae BY4741
Protein: SAM2 (P19358) (S288c-derivative laboratory strain) [Saccharomyces cerevisiae, Saccharomyces cerevisiae BY4741]
Natural substrates and products: ATP + L-methionine + H2O -> phosphate + diphosphate + S-adenosyl-L-methionine (the product S-adenosyl-L-methionine plays important roles in trans-methylation, transsulfuration, and polyamine synthesis in all living cells) [Saccharomyces cerevisiae, Saccharomyces cerevisiae BY4741]
Substrates and products: ATP + L-methionine + H2O -> phosphate + diphosphate + S-adenosyl-L-methionine [Saccharomyces cerevisiae, Saccharomyces cerevisiae BY4741]
Function: metabolism (the product S-adenosyl-L-methionine plays important roles in trans-methylation, transsulfuration, and polyamine synthesis in all living cells) [Saccharomyces cerevisiae]
pH optimum: 7.4 (assay at) [Saccharomyces cerevisiae]
Temperature optimum: 37 °C (assay at) [Saccharomyces cerevisiae]
Cloning: a multiple-copy integrative plasmid pYMIKP-SAM2 is introduced into the chromosome of wild-type Saccharomyces cerevisiae strain ZJU001 to construct the recombined strain R1-ZJU001 [Saccharomyces cerevisiae]
Application: drug development (the product S-adenosyl-L-methionine is an effective cure for liver disease, depressive syndromes, and osteoarthritis. A multiple-copy integrative plasmid pYMIKP-SAM2 is introduced into the chromosome of wild-type Saccharomyces cerevisiae strain ZJU001 to construct the recombined strain R1-ZJU001. The recombinant yeast exhibits higher enzymatic activity of methionine adenosyltransferase and improved S-adenosyl-L-methionine biosynthesis. With a three-phase fed-batch strategy in 15-liter bench-top fermentor, 8.81 g/l S-adenosyl-L-methionine is achieved after 52 h cultivation of R1-ZJU001, about 27.1 % increase over its parent strain ZJU001, whereas the S-adenosyl-L-methionine content is also improved from 64.6 mg/g dry cell weight to 91.0 mg/g dry cell weight) [Saccharomyces cerevisiae]
Names used: SAM2 [Saccharomyces cerevisiae]

Niu, W.; Cao, S.; Yang, M.; Xu, L. Enzymatic synthesis of S-adenosylmethionine using immobilized methionine adenosyltransferase variants on the 50-mM scale (2017), Catalysts, 7, 238 .
Organisms: Escherichia coli, Escherichia coli BL21 (DE3)
Natural substrates and products: ATP + L-methionine + H2O -> phosphate + diphosphate + S-adenosyl-L-methionine [Escherichia coli, Escherichia coli BL21 (DE3)]
Inhibitors (-): S-adenosyl-L-methionine (product inhibition. Compared with the wild-type MAT, as little as 200 mM sodium p-toluenesulfonate is required to completely overcome the product inhibition of I303V mutant enzyme on a 30 mM scale incubation) [Escherichia coli]
Ki: 0.02 mM for S-adenosyl-L-methionine (37°C, pH 8.0, wild-type enzyme) [Escherichia coli]; 0.12 mM for S-adenosyl-L-methionine (37°C, pH 8.0, mutant enzyme I303V) [Escherichia coli]
KM: 0.12 mM for L-methionine (37°C, pH 8.0, mutant enzyme I303V) [Escherichia coli]; 0.18 mM for L-methionine (37°C, pH 8.0, wild-type enzyme) [Escherichia coli]; 0.34 mM for ATP (37°C, pH 8.0, mutant enzyme I303V) [Escherichia coli]; 0.43 mM for ATP (37°C, pH 8.0, wild-type enzyme) [Escherichia coli]
Variants: I303V (the Km-values for both substrates are slightly less than those of the wild-type enzyme. The variant is successfully produced at a high level (about 800 mg/l) with approximately four-fold higher specific activity than the wild-type enzyme. The recombinant mutant enzyme is covalently immobilized onto the amino resin and epoxy resin in order to obtain a robust biocatalyst to be used in industrial bioreactors. The immobilized preparation using amino resin exhibits the highest activity coupling yield (about 84%), compared with approximately 3% for epoxy resin. The immobilized mutant enzyme is more stable than the soluble enzyme under the reactive conditions, with a half-life of 229.5 h at 37 °C. The Km(ATP) value (0.18 mM) of the immobilized mutant enzyme is about two-fold lower than that of the soluble enzyme. The immobilized enzyme shows high operational stability during 10 consecutive 8 h batches, with the substrate adenosine triphosphate conversion rate above 95% on the 50 mM scale. Compared with the wild-type enzyme, as little as 200 mM sodium p-toluenesulfonate is required to completely overcome the product inhibition by S-adenosyl-L-methionine of I303V mutant enzyme on a 30 mM scale incubation) [Escherichia coli]
pH stability: 6.5-8.5 (4°C, 12 h, immobilized enzyme remains stable) [Escherichia coli]; 7-8 (4°C, 12 h, soluble enzyme remains stable) [Escherichia coli]
Thermal stability: 37 °C (30% loss of activity after 12 h, complete loss of activity after 36-48 h, soluble enzyme. 63% of the initial enzyme activity of immobilized MAT was remained after 168 h incubation. Comparing the t1/2 values at 37 °C, the immobilized enzyme is almost 25fold more stable than the free enzyme) [Escherichia coli]
Stability: a wider range of pH stability is obtained with the immobilized enzym [Escherichia coli]; the immobilized enzyme shows high operational stability during 10 consecutive 8 h batches [Escherichia coli]; thermal stability of the immobilized enzyme is much higher than that of the soluble enzyme [Escherichia coli]
Cloning: expression in Escherichia coli DH5alpha [Escherichia coli]
Purification: His6-tagged wild-type and I303V mutant proteins are purified in a single chromatography step usinf a HiTrap chelating nickel column [Escherichia coli]
Names used: MAT [Escherichia coli]

Wang, X.; Jiang, Y.; Wu, M.; Zhu, L.; Yang, L.; Lin, J. Semi-rationally engineered variants of S-adenosylmethionine synthetase from Escherichia coli with reduced product inhibition and improved catalytic activity (2019), Enzyme Microb. Technol., 129, 109355 .
Organisms: Escherichia coli, Escherichia coli K12
Protein: metK (P0A817) [Escherichia coli, Escherichia coli K12]
Natural substrates and products: ATP + L-methionine + H2O -> phosphate + diphosphate + S-adenosyl-L-methionine [Escherichia coli, Escherichia coli K12]
Inhibitors (-): S-adenosyl-L-methionine (product inhibition) [Escherichia coli]
KM: 0.01 mM for ATP (pH 8, 37°C, mutant enzyme I303V/I65V/L186V) [Escherichia coli]; 0.01 mM for ATP (pH 8, 37°C, mutant enzyme I303V/I65V/L186V/N104K) [Escherichia coli]; 0.05 mM for ATP (pH 8, 37°C, mutant enzyme I303V/I65V) [Escherichia coli]; 0.08 mM for L-methionine (pH 8, 37°C, wild-type enzyme) [Escherichia coli]; 0.1 mM for ATP (pH 8, 37°C, mutant enzyme I303V) [Escherichia coli]; 0.17 mM for ATP (pH 8, 37°C, wild-type enzyme) [Escherichia coli]; 0.17 mM for L-methionine (pH 8, 37°C, mutant enzyme I303V/I65V/L186V/N104K) [Escherichia coli]; 0.3 mM for L-methionine (pH 8, 37°C, mutant enzyme I303V/I65V/L186V) [Escherichia coli]; 0.42 mM for L-methionine (pH 8, 37°C, mutant enzyme I303V) [Escherichia coli]; 0.43 mM for L-methionine (pH 8, 37°C, mutant enzyme I303V/I65V) [Escherichia coli]
kcat: 1.22 s-1 for ATP (pH 8, 37°C, wild-type enzyme) [Escherichia coli]; 1.22 s-1 for L-methionine (pH 8, 37°C, wild-type enzyme) [Escherichia coli]; 1.3 s-1 for ATP (pH 8, 37°C, mutant enzyme I303V) [Escherichia coli]; 1.3 s-1 for L-methionine (pH 8, 37°C, mutant enzyme I303V) [Escherichia coli]; 1.94 s-1 for ATP (pH 8, 37°C, mutant enzyme I303V/I65V) [Escherichia coli]; 1.94 s-1 for L-methionine (pH 8, 37°C, mutant enzyme I303V/I65V) [Escherichia coli]; 3.28 s-1 for ATP (pH 8, 37°C, mutant enzyme I303V/I65V/L186V) [Escherichia coli]; 3.28 s-1 for L-methionine (pH 8, 37°C, mutant enzyme I303V/I65V/L186V) [Escherichia coli]; 4.34 s-1 for ATP (pH 8, 37°C, mutant enzyme I303V/I65V/L186 V/N104K) [Escherichia coli]; 4.34 s-1 for L-methionine (pH 8, 37°C, mutant enzyme I303V/I65V/L186V/N104K) [Escherichia coli]
Specific activity: 1.82 µmol/min/mg (pH 8, 37°C, wild-type enzyme) [Escherichia coli]; 3.78 µmol/min/mg (pH 8, 37°C, mutant enzyme I303V/I65V/L186V) [Escherichia coli]; 6.02 µmol/min/mg (pH 8, 37°C, mutant enzyme I303V/I65V/L186V/N104K) [Escherichia coli]
Variants: I303V/I65V/L186V (product inhibition of the enzyme is reduced via semi-rational modification. The mutant enzyme shows a 42fold increase in Ki(ATP) and a 2.08fold increase in specific activity when compared to wild-type enzyme. Its Ki(ATP) is 0.42 mM and specific acitivity is 3.78 U/mg. Increased Ki(ATP) means reduced product inhibition which enhances accumulation of S-adenosyl-L-methionine. The S-adenosyl-L-methionine produced by the variant could reach to 3.27 mM while S-adenosyl-L-methionine produced by wild-type enzyme is 1.62 mM in the presence of 10 mM substrates) [Escherichia coli]; I303V/I65V/L186V/N104K (product inhibition of the enzyme is reduced via semi-rational modification. The mutant enzyme shows a 3.3fold increase in specific activity when compared to wild-type enzyme. Specific acitivity of the mutant enzyme is 6.02 U/mg. Increased Ki(ATP) means reduced product inhibition which enhances accumulation of S-adenosyl-L-methionine. The S-adenosyl-L-methionine produced by the variant could reach to 2.68 mM while S-adenosyl-L-methionine produced by wild-type enzyme is 1.62 mM in the presence of 10 mM substrates) [Escherichia coli]
Names used: MAT [Escherichia coli]; S-adenosylmethionine synthetase [Escherichia coli]

Wang, J.; Zhu, Z.H.; Yang, H.B.; Zhang, Y.; Zhao, X.N.; Zhang, M.; Liu, Y.B.; Xu, Y.Y.; Lei, Q.Y. Cullin 3 targets methionine adenosyltransferase IIalpha for ubiquitylation-mediated degradation and regulates colorectal cancer cell proliferation (2016), FEBS J., 283, 2390-2402 .
Organisms: Homo sapiens
Protein: MAT2A (P31153)
Function: metabolism (methionine adenosyltransferase IIalpha (MAT IIalpha) is a key enzyme in methionine metabolism and is associated with uncontrolled cell proliferation in cancer); physiological function (methionine adenosyltransferase IIalpha (MAT IIalpha) is a key enzyme in methionine metabolism and is associated with uncontrolled cell proliferation in cancer)
Source tissue: LS-174T cell
Stability: Cullin 3 (CUL3) targets methionine adenosyltransferase IIa (MAT IIalpha) and promotes its proteasomal degradation through the ubiquitylation-mediated pathway
Names used: MAT IIalpha; methionine adenosyltransferase IIalpha

Yang, H.; Liu, T.; Wang, J.; Li, T.W.; Fan, W.; Peng, H.; Krishnan, A.; Gores, G.J.; Mato, J.M.; Lu, S.C. Deregulated methionine adenosyltransferase alpha1, c-Myc, and Maf proteins together promote cholangiocarcinoma growth in mice and humans (2016), Hepatology, 64, 439-455 .
Organisms: Homo sapiens, Mus musculus
Protein: MAT1A (Q00266) [Homo sapiens]; Mat1a (Q91X83) [Mus musculus]
Natural substrates and products: ATP + L-methionine + H2O -> phosphate + diphosphate + S-adenosyl-L-methionine (the enzyme is involved in S-adenosylmethionine synthesis in liver) [Homo sapiens, Mus musculus]
Substrates and products: ATP + L-methionine + H2O -> phosphate + diphosphate + S-adenosyl-L-methionine [Homo sapiens, Mus musculus]
Function: malfunction (knocking down MAT1A or overexpressing MafG or c-Maf enhances cholangiocarcinoma growth and invasion in vivo) [Homo sapiens, Mus musculus]; metabolism (the enzyme is involved in S-adenosylmethionine synthesis in liver. MATalpha1 interacts mainly with Mnt in normal liver but this switches to c-Maf, MafG and c-Myc in cholestatic livers and cholangiocarcinoma. Knocking down MAT1A or overexpressing MafG or c-Maf enhances cholangiocarcinoma growth and invasion in vivo) [Homo sapiens, Mus musculus]
Expression: up-regulated (MAT1A expression falls in hepatocytes and bile duct epithelial cells during chronic cholestasis and in human cholangiocarcinoma) [Homo sapiens]; up-regulated (MAT1A expression falls in hepatocytes and bile duct epithelial cells during chronic cholestasis and in murine cholangiocarcinoma) [Mus musculus]
Source tissue: liver [Homo sapiens, Mus musculus]
Names used: MAT1A [Homo sapiens, Mus musculus]; MATalpha1 [Homo sapiens, Mus musculus]; methionine adenosyltransferase alpha1 [Homo sapiens, Mus musculus]

Hayashi, T.; Teruya, T.; Chaleckis, R.; Morigasaki, S.; Yanagida, M. S-Adenosylmethionine synthetase is required for cell growth, maintenance of G0 phase, and termination of quiescence in fission yeast (2018), iScience, 5, 38-51 .
Organisms: Schizosaccharomyces pombe, Schizosaccharomyces pombe ATCC 24843
Protein: sam1 (O60198) [Schizosaccharomyces pombe, Schizosaccharomyces pombe ATCC 24843]
Natural substrates and products: ATP + L-methionine + H2O -> phosphate + diphosphate + S-adenosyl-L-methionine [Schizosaccharomyces pombe, Schizosaccharomyces pombe ATCC 24843]
Function: malfunction (sam1 mutants lose viability during nitrogen starvation-induced G0 phase quiescence. After release from the G0 state, sam1 mutants could neither increase in cell size nor re-initiate DNA replication in the rich medium) [Schizosaccharomyces pombe]; metabolism (the product S-adenosylmethionine serves as the methyl donor in most methyl transfer reactions, including methylation of proteins, nucleic acids, and lipids. The enzyme is required for cell growth and proliferation, and maintenance of and exit from quiescence) [Schizosaccharomyces pombe]
Names used: S-adenosylmethionine synthetase [Schizosaccharomyces pombe]; Sam1 [Schizosaccharomyces pombe]

Pretzel, J.; Gehr, M.; Eisenkolb, M.; Wang, L.; Fritz-Wolf, K.; Rahlfs, S.; Becker, K.; Jortzik, E. Characterization and redox regulation of Plasmodium falciparum methionine adenosyltransferase (2016), J. Biochem., 160, 355-367 .
Organisms: Plasmodium falciparum
Protein: PF3D7_0922200 (Q7K6A4)
Natural substrates and products: ATP + L-methionine + H2O -> phosphate + diphosphate + S-adenosyl-L-methionine
Activators (+): reduced thioredoxin (increases the activity)
Inhibitors (-): NO (the enzyme is inhibited upon S-nitrosylation. S-Nitrosylation of the enzyme is mediated via several cysteine residues, including Cys52, Cys113 and Cys187. Nitrosylation is a reversible posttranslational modification upon nitrosative stress); S-nitrosoglutathione (the enzyme is inhibited upon S-nitrosylation. S-Nitrosylation of the enzyme is not only mediated via a single cysteine but via several cysteine residues, including Cys52, Cys113 and Cys187)
KM: 0.034 mM for L-methionine (pH 8.4, 37°C); 0.043 mM for L-methionine (pH 8.4, 37°C, mutant enzyme); 0.046 mM for L-methionine (pH 8.4, 37°C, mutant enzyme); 0.051 mM for L-methionine (pH 8.4, 37°C, mutant enzyme); 0.176 mM for ATP (pH 8.4, 37°C, mutant enzyme); 0.206 mM for ATP (pH 8.4, 37°C, mutant enzyme); 0.56 mM for ATP (pH 8.4, 37°C); 0.68 mM for ATP (pH 8.4, 37°C, mutant enzyme)
kcat: 1.02 s-1 for ATP (pH 8.4, 37°C, mutant enzyme); 1.02 s-1 for L-methionine (pH 8.4, 37°C, mutant enzyme); 1.05 s-1 for ATP (pH 8.4, 37°C, mutant enzyme); 1.05 s-1 for L-methionine (pH 8.4, 37°C, mutant enzyme); 1.06 s-1 for ATP (pH 8.4, 37°C); 1.06 s-1 for L-methionine (pH 8.4, 37°C); 1.48 s-1 for ATP (pH 8.4, 37°C, mutant enzyme); 1.48 s-1 for L-methionine (pH 8.4, 37°C, mutant enzyme)
kcat/KM: 1.5 mM-1 s-1 for ATP (pH 8.4, 37°C, mutant enzyme); 1.9 mM-1 s-1 for ATP (pH 8.4, 37°C); 5.9 mM-1 s-1 for ATP (pH 8.4, 37°C, mutant enzyme); 7.2 mM-1 s-1 for ATP (pH 8.4, 37°C, mutant enzyme); 22.3 mM-1 s-1 for L-methionine (pH 8.4, 37°C, mutant enzyme); 24.5 mM-1 s-1 for L-methionine (pH 8.4, 37°C, mutant enzyme); 31.2 mM-1 s-1 for L-methionine (pH 8.4, 37°C); 32.2 mM-1 s-1 for L-methionine (pH 8.4, 37°C, mutant enzyme)
Function: malfunction (depletion of S-adenosylmethionine has downstream effects on polyamine metabolism and methylation reactions, and is an effective way to combat pathogenic microorganisms such as malaria parasites); metabolism (as a methyl group donor for biochemical reactions, the product S-adenosylmethionine plays a central metabolic role in most organisms)
Post-translational modification: glutathionylation (the enzyme is inhibited upon glutathionylation); nitrosylation (the enzyme is inhibited upon S-nitrosylation. S-Nitrosylation of PfalMAT is mediated via several cysteine residues, including Cys52, Cys113 and Cys187. Nitrosylation is a reversible posttranslational modification upon nitrosative stress)
Variants: C113S (compared with the wild type enzyme the mutant enzyme is only weakly activated by PfTrx1. The mutation significantly decreases the affinity to the substrate L-methionine. The mutant enzyme shows higher affinity towards ATP when compared with the wild type); C187S (with regard to specific activity the mutant enzyme does not show major differences compared with the wild type enzyme. The mutant enzyme shows higher affinity towards ATP when compared with the wild type); C52S (compared with the wild type enzyme the mutant enzyme is only weakly activated by PfTrx1. With regard to specific activity the mutant enzyme does not show major differences compared with the wild type enzyme. The mutation significantly decreases the affinity to the substrate L-methionine and ATP)
Cloning: expression in the Escherichia coli strain M15

Minici, C.; Mosca, L.; Ilisso, C.P.; Cacciapuoti, G.; Porcelli, M.; Degano, M. Structures of catalytic cycle intermediates of the Pyrococcus furiosus methionine adenosyltransferase demonstrate negative cooperativity in the archaeal orthologues (2020), J. Struct. Biol., 210, 107462 .
Organisms: Pyrococcus furiosus, Pyrococcus furiosus ATCC 43587
Protein: mat (Q8TZW1) [Pyrococcus furiosus, Pyrococcus furiosus ATCC 43587]
Natural substrates and products: ATP + L-methionine + H2O -> phosphate + diphosphate + S-adenosyl-L-methionine (the enzyme catalyse the biosynthesis of S-adenosylmethionine, the primary methyl group donor in biochemical reactions) [Pyrococcus furiosus, Pyrococcus furiosus ATCC 43587]
Substrates and products: ATP + L-methionine + H2O -> phosphate + diphosphate + S-adenosyl-L-methionine [Pyrococcus furiosus, Pyrococcus furiosus ATCC 43587]
Function: evolution (structures of catalytic cycle intermediates of the Pyrococcus furiosus methionine adenosyltransferase demonstrate negative cooperativity in the archaeal orthologues. The distinct molecular mechanism for S-adenosylmethionine synthesis in Archaea is likely consequence of the evolutionary pressure to achieve protein stability under extreme conditions) [Pyrococcus furiosus]; metabolism (the enzyme catalyse the biosynthesis of S-adenosylmethionine, the primary methyl group donor in biochemical reactions) [Pyrococcus furiosus]
pH optimum: 8 (assay at) [Pyrococcus furiosus]
Temperature optimum: 80 °C (assay at) [Pyrococcus furiosus]
Crystal structure: hanging drop vapour diffusion method, structural analysis of the Pyrococcus furiosus methionine adenosyltransferase captured in the unliganded, substrate-and product-bound states [Pyrococcus furiosus]
Cloning: expression in Escherichia coli [Pyrococcus furiosus]

Chen, Y.; Zou, T.; McCormick, S. S-Adenosylmethionine synthetase 3 is important for pollen tube growth (2016), Plant Physiol., 172, 244-253 .
Organisms: Arabidopsis thaliana
Protein: METK3 (Q9SJL8)
Natural substrates and products: ATP + L-methionine + H2O -> phosphate + diphosphate + S-adenosyl-L-methionine (S-adenosylmethionine synthetase 3 is important for pollen tube growth)
Substrates and products: ATP + L-methionine + H2O -> phosphate + diphosphate + S-adenosyl-L-methionine
Function: malfunction (mat3 mutants have impaired pollen tube growth and reduced seed set. Metabolomics analyses confirms that mat3 pollen and pollen tubes overaccumulate Met and that mat3 pollen has several metabolite profiles, such as those of polyamine biosynthesis, which are different from those of the wild type. Disruption of Met metabolism in mat3 pollen affects transfer RNA and histone methylation levels); physiological function (S-adenosylmethionine synthetase 3 is important for pollen tube growth)
Source tissue: pollen (highly expressed in pollen)
Names used: MAT3; S-adenosylmethionine synthetase 3

Meng, J.; Wang, L.; Wang, J.; Zhao, X.; Cheng, J.; Yu, W.; Jin, D.; Li, Q.; Gong, Z. METHIONINE ADENOSYLTRANSFERASE4 mediates DNA and histone methylation (2018), Plant Physiol., 177, 652-670 .
Organisms: Arabidopsis thaliana
Protein: METK4 (Q9LUT2) (line L119)
Function: malfunction (mat4 mostly decreases CHG and CHH DNA methylation and histone H3K9me2 and reactivates certain silenced transposons. The exogenous addition of S-adenosyl-L-methionine partially rescues the epigenetic defects of mat4. MAT4 knockout mutations generated by CRISPR/Cas9 are lethal, indicating that MAT4 is an essential gene in Arabidopsis); metabolism (the enzyme catalyzes the synthesis of S-adenosyl-Met in the one-carbon metabolism cycle. MAT4 plays a predominant role in SAM production, plant growth, and development)
Names used: (Met) adenosyltransferase 4; MAT4; methionine adenosyltransferase 4; S-adenosyl-Met synthetase 3

Seong, E.; Jeon, M.; Choi, J.; Yoo, J.; Lee, J.; Na, J.; Kim, N.; Yu, C. Overexpression of S-adenosylmethionine synthetase enhances tolerance to cold stress in tobacco (2020), Russ. J. Plant Physiol., 67, 242-249 .
Organisms: Miscanthus sinensis, Miscanthus sinensis Andersson
Natural substrates and products: ATP + L-methionine + H2O -> phosphate + diphosphate + S-adenosyl-L-methionine [Miscanthus sinensis, Miscanthus sinensis Andersson]
Function: physiological function (the enzyme is involved in the mechanism of cold tolerance by controlling plant cell wall thickness) [Miscanthus sinensis]
Expression: up-regulated (increased transcription level in cold treatment) [Miscanthus sinensis]
Cloning: the gene is transformed into Nicotiana benthamiana Domin to investigate its function under low temperature stress. The levels of MsSAMS transcripts increase over a 48 h period in response to cold treatment and increase cold tolerance in the transgenic plants. The change in cold tolerance is confirmed by determining the recovery rate of the plants and by measurement of ion leakage after cold treatment. Based on this morphological analysis, transgenic plants exhibit an increase in cell wall thickness compared to control plants [Miscanthus sinensis]
Names used: S-adenosylmethionine synthetase [Miscanthus sinensis]; SAMS [Miscanthus sinensis]

Ikeda, S.; Kawahara-Miki, R.; Iwata, H.; Sugimoto, M.; Kume, S. Role of methionine adenosyltransferase 2A in bovine preimplantation development and its associated genomic regions (2017), Sci. Rep., 7, 3800 .
Organisms: Bos taurus
Inhibitors (-): fluorinated N,N-dialkylaminostilbene-5 (i.e. FIDAS)
Function: malfunction (addition of the methionine adenosyltransferase (MAT2A) inhibitor FIDAS to the culture media of bovine preimplantation embryos reduces their blastocyst development); metabolism (the enzyme is involved in folate-mediated one-carbon metabolism which is essential for preimplantation embryos in terms of both short-term periconceptional development and long-term phenotypic programming beyond the periconceptional period. Particular importance of the enzyme (MAT2A) in successful blastocyst development. Critical involvement of the enzyme (MAT2A) in the periconceptional period in life-long programming of health and disease as well as successful preimplantation development)
Expression: up-regulated (immunofluorescence analysis of bovine oocytes and preimplantation embryos revealed the consistent expression of MAT2A (the catalytic subunit of the ubiquitously expressed-type of MAT isozyme) during this period)
Source tissue: embryo (preimplantation embryo); oocyte
Names used: MAT2A; methionine adenosyltransferase 2A

Sekula, B.; Ruszkowski, M.; Dauter, Z. S-adenosylmethionine synthases in plants Structural characterization of type I and II isoenzymes from Arabidopsis thaliana and Medicago truncatula (2020), Int. J. Biol. Macromol., 151, 554-565.
Organisms: Arabidopsis thaliana, Medicago truncatula
Protein: SAM1 (P23686), SAM2 (P17562) [Arabidopsis thaliana]; MTR_7g102120 (G7L3W1) [Medicago truncatula]
Subunits: dimer (three-domain subunits are sandwiched flat with one another) [Arabidopsis thaliana, Medicago truncatula]
Crystal structure: sitting drop method and hanging drop method [Arabidopsis thaliana, Medicago truncatula]
Cloning: expression in Escherichia coli [Arabidopsis thaliana, Medicago truncatula]
Names used: AtMAT1 [Arabidopsis thaliana]; AtMAT2 [Arabidopsis thaliana]; MtMAT3a [Medicago truncatula]